Reaction: glycine + 5,10-Methylenetetrahydropteroyl hepta-L-glutamate + H2O = L-serine + Tetrahydropteroyl hepta-L-glutamate
Mass and charge balanced.
Compounds:
- glycine (MNXM29; chebi:57305), C2H5NO2, charge 0, SMILES [NH3+]CC(=O)[O-]
- 5,10-Methylenetetrahydropteroyl hepta-L-glutamate (MNXM819765; sabiorkM:31054), C50H65N13O24, charge 0, SMILES N=C1N=C(O)C2=C(NC[C@H]3CN(C4=CC=C(C(=O)N[C@H](CCC(O)=N[C@H](CCC(O)=N[C@H](CCC(O)=N[C@H](CCC(O)=N[C@H](CCC(O)=N[C@H](CCC(O)=N[C@H](CCC(=O)O)C(=O)O)C(=O)O)C(=O)O)C(=O)O)C(=O)O)C(=O)O)C(=O)O)C=C4)CN23)N1
- H2O (WATER; mnx:WATER), H2O, charge 0, SMILES [H]O[H]
- L-serine (MNXM737787; chebi:33384), C3H7NO3, charge 0, SMILES [NH3+][C@@H](CO)C(=O)[O-]
- Tetrahydropteroyl hepta-L-glutamate (MNXM819764; sabiorkM:31053), C49H65N13O24, charge 0, SMILES N=C1N=C(O)C2=C(NC[C@H](CNC3=CC=C(C(=O)N[C@@H](CCC(O)=N[C@@H](CCC(O)=N[C@@H](CCC(O)=N[C@@H](CCC(O)=N[C@@H](CCC(O)=N[C@@H](CCC(O)=N[C@@H](CCC(=O)O)C(=O)O)C(=O)O)C(=O)O)C(=O)O)C(=O)O)C(=O)O)C(=O)O)C=C3)N2)N1

The same reaction in each source database:
- SABIO-RK: L-Serine + Tetrahydropteroyl hepta-L-glutamate = H2O + Glycine + 5,10-Methylenetetrahydropteroyl hepta-L-glutamate

Names: glycine hydroxymethyltransferase
EC numbers: 2.1.2.1 (glycine hydroxymethyltransferase)
Source identifiers: SABIO-RK 15035
MetaNetX MNXR172820
